A KEGG ortholog group

## Pathways
ABC transporters (map02010)

## Functional classification
KEGG Orthology (KO) > Brite Hierarchies > Protein families: signaling and cellular processes > Transporters
Transporters > ABC transporters, eukaryotic type > Other subfamilies > Macrolide exporter

The ortholog described above: macrolide transport system ATP-binding/permease protein
KEGG ortholog K05685
Symbol: macB
EC: 7.6.2.-

## Genes in model organisms
Escherichia coli K-12 MG1655: macB
Pseudomonas aeruginosa PAO1: pvdT

## Cross-references
COG: COG0577 COG1136
TC: 3.A.1.122

## References
Kobayashi N et al. Novel macrolide-specific ABC-type efflux transporter in Escherichia coli. J Bacteriol 183:5639-44 (2001) doi:10.1128/JB.183.19.5639-5644.2001
